RHEA:39371: 3-oxo-(15Z,18Z,21Z,24Z)-triacontatetraenoyl-CoA + NADPH + H(+) = (3R)-hydroxy-(15Z,18Z,21Z,24Z)-triacontatetraenoyl-CoA + NADP(+)

Left side:
- 3-oxo-(15Z,18Z,21Z,24Z)-triacontatetraenoyl-CoA [(15Z,18Z,21Z,24Z)-3-oxotriacontatetraenoyl-CoA(4−)]: CHEBI:74286; formula C51H80N7O18P3S, charge -4; SMILES CCCCC/C=C\C/C=C\C/C=C\C/C=C\CCCCCCCCCCCC(=O)CC(=O)SCCNC(=O)CCNC(=O)[C@H](O)C(C)(C)COP(=O)([O-])OP(=O)([O-])OC[C@H]1O[C@@H](n2cnc3c(N)ncnc32)[C@H](O)[C@@H]1OP(=O)([O-])[O-]
- NADPH [NADPH(4−)]: CHEBI:57783; formula C21H26N7O17P3, charge -4; SMILES NC(=O)C1=CN([C@@H]2O[C@H](COP(=O)([O-])OP(=O)([O-])OC[C@H]3O[C@@H](n4cnc5c(N)ncnc54)[C@H](OP(=O)([O-])[O-])[C@@H]3O)[C@@H](O)[C@H]2O)C=CC1
- H(+) [hydron]: CHEBI:15378; formula H, charge 1; SMILES [H+]
Right side:
- (3R)-hydroxy-(15Z,18Z,21Z,24Z)-triacontatetraenoyl-CoA [(3R,15Z,18Z,21Z,24Z)-3-hydroxytriacontatetraenoyl-CoA(4−)]: CHEBI:76430; formula C51H82N7O18P3S, charge -4; SMILES CCCCC/C=C\C/C=C\C/C=C\C/C=C\CCCCCCCCCCC[C@@H](O)CC(=O)SCCNC(=O)CCNC(=O)[C@H](O)C(C)(C)COP(=O)([O-])OP(=O)([O-])OC[C@H]1O[C@@H](n2cnc3c(N)ncnc32)[C@H](O)[C@@H]1OP(=O)([O-])[O-]
- NADP(+) [NADP(3−)]: CHEBI:58349; formula C21H25N7O17P3, charge -3; SMILES NC(=O)c1ccc[n+]([C@@H]2O[C@H](COP(=O)([O-])OP(=O)([O-])OC[C@H]3O[C@@H](n4cnc5c(N)ncnc54)[C@H](OP(=O)([O-])[O-])[C@@H]3O)[C@@H](O)[C@H]2O)c1
Reaction SMILES (left to right): CCCCC/C=C\C/C=C\C/C=C\C/C=C\CCCCCCCCCCCC(=O)CC(=O)SCCNC(=O)CCNC(=O)[C@H](O)C(C)(C)COP(=O)([O-])OP(=O)([O-])OC[C@H]1O[C@@H](N2C=NC3=C2N=CN=C3N)[C@H](O)[C@@H]1OP(=O)([O-])[O-].NC(=O)C1=CN([C@@H]2O[C@H](COP(=O)([O-])OP(=O)([O-])OC[C@H]3O[C@@H](N4C=NC5=C4N=CN=C5N)[C@H](OP(=O)([O-])[O-])[C@@H]3O)[C@@H](O)[C@H]2O)C=CC1.[H+]>>CCCCC/C=C\C/C=C\C/C=C\C/C=C\CCCCCCCCCCC[C@@H](O)CC(=O)SCCNC(=O)CCNC(=O)[C@H](O)C(C)(C)COP(=O)([O-])OP(=O)([O-])OC[C@H]1O[C@@H](N2C=NC3=C2N=CN=C3N)[C@H](O)[C@@H]1OP(=O)([O-])[O-].NC(=O)C1=CC=C[N+]([C@@H]2O[C@H](COP(=O)([O-])OP(=O)([O-])OC[C@H]3O[C@@H](N4C=NC5=C4N=CN=C5N)[C@H](OP(=O)([O-])[O-])[C@@H]3O)[C@@H](O)[C@H]2O)=C1
Status: approved, chemically balanced.
Gene Ontology function: GO:0018454 acetoacetyl-CoA reductase activity
Specific form of: a very-long-chain (3R)-3-hydroxyacyl-CoA + NADP(+) = a very-long-chain 3-oxoacyl-CoA + NADPH + H(+) (RHEA:48680)

Literature: PMID:12482854
